5,5'-Dehydrodivanillate
KEGG compound C18347

Properties:
Formula: C16H14O8
Exact mass: 334.0689
Mol weight: 334.28

Reactions:
5,5'-Dehydrodivanillate + Oxygen + NADPH + H+ <=> 2,2',3-Trihydroxy-3'-methoxy-5,5'-dicarboxybiphenyl + NADP+ + H2O + Formaldehyde (R09275)

Pathways:
Aminobenzoate degradation (map00627)
Microbial metabolism in diverse environments (map01120)

Cross-references:
CAS: 2134-90-9
PubChem: 124489021
ChEBI: 81693
